# O1c-O2b:*-C1z:P1b-P1b
KEGG reaction class RC00009 (atom-type changes at the reaction centre, the different atoms and the matched atoms)

## Substrate-product pairs
* CMP / CMP-N-acetylneuraminate
* CMP / CMP-N-acylneuraminate
* CMP / CMP-3-deoxy-D-manno-octulosonate

## Reactions
* CMP-N-acylneuraminate + H2O <=> CMP + N-Acylneuraminate (R02598)
* CMP-N-acetylneuraminate + 1,2-Diacyl-3-beta-D-galactosyl-sn-glycerol <=> CMP + 1,2-Diacyl-3-[3-(alpha-D-N-acetylneuraminyl)-beta-D-galactosyl]-sn-glycerol (R03468)
* CMP-N-acetylneuraminate + Lactosylceramide <=> CMP + GM3 (R03488)
* CMP-N-acetylneuraminate + Lactosylceramide <=> CMP + alpha-N-Acetylneuraminyl-2,6-beta-galactosyl-1,4-beta-D-glucosylceramide (R03489)
* CMP-N-acetylneuraminate + N-Acetyllactosamine <=> CMP + alpha-N-Acetylneuraminyl-2,6-beta-D-galactosyl-1,4-N-acetyl-beta-D-glucosamine (R04532)
* CMP-N-acetylneuraminate + alpha-N-Acetylneuraminyl-2,3-beta-D-galactosyl-R <=> CMP + alpha-N-Acetylneuraminyl-2,8-alpha-N-acetylneuraminyl-2,3-beta-D-galactosyl-R (R04564)
* CMP-N-acetylneuraminate + GM3 <=> CMP + GD3 (R04583)
* CMP-N-acetylneuraminate + beta-D-Galactosyl-1,3-N-acetyl-alpha-D-galactosaminyl-R <=> CMP + alpha-N-Acetylneuraminyl-2,3-beta-D-galactosyl-1,3-N-acetyl-alpha-D-galactosaminyl-R (R04590)
* CMP-N-acetylneuraminate + beta-D-Galactosyl-1,4-N-acetyl-D-glucosaminyl-glycoprotein <=> CMP + alpha-N-Acetylneuraminyl-2,3-beta-D-galactosyl-1,4-N-acetyl-D-glucosaminyl-glycoprotein (R04596)
* CMP-N-acetylneuraminate + GA2 <=> CMP + N-Acetyl-D-galactosaminyl-(N-acetylneuraminyl)-D-galactosyl-D-glucosylceramide (R04630)
* CMP-N-acetylneuraminate + N-Acetyl-D-galactosaminyl-(N-acetylneuraminyl)-D-galactosyl-D-glucosylceramide <=> CMP + GD2 (R04632)
* CMP-N-acetylneuraminate + alpha-N-Acetylneuraminyl-2,3-beta-D-galactosyl-1,3-N-acetyl-D-galactosaminyl-R <=> CMP + alpha-N-Acetylneuraminyl-2,3-beta-D-galactose-1,3-(alpha-N-acetylneuraminyl-2,6)-N-acetyl-D-galactosaminyl-R (R04635)
* CMP-N-acetylneuraminate + GA1 <=> CMP + D-Galactosyl-N-acetyl-D-galactosaminyl-(N-acetylneuraminyl)-D-galactosyl-D-glucosylceramide (R04647)
* CMP-N-acetylneuraminate + D-Galactosyl-N-acetyl-D-galactosaminyl-(N-acetylneuraminyl)-D-galactosyl-D-glucosylceramide <=> CMP + N-Acetylneuraminyl-D-galactosyl-N-acetyl-D-galactosaminyl-(N-acetylneuraminyl)-D-galactosyl-D-glucosylceramide (R04648)
* CMP-N-acetylneuraminate + D-Galactosyl-N-acetyl-D-galactosaminyl-(N-acetylneuraminyl)-D-galactosyl-D-glucosylceramide <=> CMP + GD1b (R04649)
* CMP-N-acetylneuraminate + beta-D-Galactosyl-(1->4)-N-acetyl-beta-D-glucosaminyl-(1->3)-beta-D-galactosyl-(1->4)-beta-D-glucosyl-(1<->1)-ceramide <=> CMP + alpha-N-Acetylneuraminyl-2,3-beta-D-galactosyl-1,4-N-acetyl-beta-D-glucosaminyl-1,3-beta-D-galactosyl-1,4-D-glucosylceramide (R04656)
* 2,3,2'3'-Tetrakis(3-hydroxytetradecanoyl)-D-glucosaminyl-1,6-beta-D-glucosamine 1,4'-bisphosphate + CMP-3-deoxy-D-manno-octulosonate <=> 3-Deoxy-D-manno-octulosonyl-lipid IV(A) + CMP (R04658)
* CMP-N-acetylneuraminate + N-Acetylneuraminyl-D-galactosyl-N-acetyl-D-galactosaminyl-(N-acetylneuraminyl)-D-galactosyl-D-glucosylceramide <=> CMP + GT1a (R04660)
* CMP-N-acetylneuraminate + N-Acetylneuraminyl-D-galactosyl-N-acetyl-D-galactosaminyl-(N-acetylneuraminyl)-D-galactosyl-D-glucosylceramide <=> CMP + GT1b (R04661)
* 3-Deoxy-D-manno-octulosonyl-lipid IV(A) + CMP-3-deoxy-D-manno-octulosonate <=> KDO2-lipid IVA + CMP (R05074)
* CMP-N-acetylneuraminate + GT1a <=> CMP + GQ1 (R05113)
* CMP-N-acetylneuraminate + GT1b <=> CMP + GQ1 (R05114)
* CMP-N-acetylneuraminate + GD1b <=> CMP + GT1b (R05116)
* CMP-N-acetylneuraminate + beta-D-Galactosyl-1,4-N-acetyl-D-glucosaminyl-glycoprotein <=> CMP + alpha-N-Acetylneuraminyl-2,6-beta-D-galactosyl-1,4-N-acetyl-D-glucosaminyl-glycoprotein (R05580)
* KDO2-lipid IVA + CMP-3-deoxy-D-manno-octulosonate <=> alpha-Kdo-(2->8)-alpha-Kdo-(2->4)-alpha-Kdo-(2->6)-lipid IVA + CMP (R09763)
* alpha-Kdo-(2->8)-alpha-Kdo-(2->4)-alpha-Kdo-(2->6)-lipid IVA + CMP-3-deoxy-D-manno-octulosonate <=> alpha-Kdo-(2->8)-[alpha-Kdo-(2->4)]-alpha-Kdo-(2->4)-alpha-Kdo-(2->6)-lipid IVA + CMP (R09765)

## Orthologs
* 3-deoxy-D-manno-octulosonic-acid transferase [EC:2.4.99.12 2.4.99.13 2.4.99.14 2.4.99.15] (K02527)
* N-acetylgalactosaminide alpha-2,6-sialyltransferase (sialyltransferase 7C) [EC:2.4.99.7] (K03373)
* N-acetylgalactosaminide alpha-2,6-sialyltransferase (sialyltransferase 7D) [EC:2.4.99.7] (K03374)
